methylglutamate dehydrogenase subunit D
KEGG ortholog K22087
Symbol: mgdD
EC: 1.5.99.5

[Reactions catalysed]
N-Methyl-L-glutamate + Acceptor + H2O <=> L-Glutamate + Formaldehyde + Reduced acceptor (R00609)

[Pathways]
Methane metabolism (map00680)
Metabolic pathways (map01100)
Microbial metabolism in diverse environments (map01120)

[Functional classification]
Enzymes > 1. Oxidoreductases > 1.5  Acting on the CH-NH group of donors > 1.5.99  With unknown physiological acceptors > 1.5.99.5  methylglutamate dehydrogenase

[Cross-references]
COG: COG4583
GO: 0050099

[References]
Gruffaz C et al. Genes of the N-methylglutamate pathway are essential for growth of Methylobacterium extorquens DM4 with monomethylamine. Appl Environ Microbiol 80:3541-50 (2014) doi:10.1128/AEM.04160-13
